MNXR196595: RXN-11338.c

Reaction: diphosphate (MNXM11) + Und-PP-[beta-D-GlcNAc-(1->4)]-MurNAc-L-Ala-gamma-D-iGln-(6-N-beta-D-Asn)-L-Lys-D-Ala-D-Ala (MNXM12374) + H(+) (MNXM1) + AMP (MNXM728294) = N-acetylmuramoyl-L-alanyl-D-isoglutaminyl-N-(beta-D-asparatyl)-L-lysyl-D-alanyl-D-alanine-diphosphoundecaprenyl-N-acetylglucosamine (MNXM1366307) + ATP (MNXM3) + NH4(+) (MNXM729302)
Mass and charge balanced.
Compounds:
- diphosphate (MNXM11; chebi:33019), HO7P2, charge -3, SMILES [H]OP(=O)([O-])OP(=O)([O-])[O-]
- Und-PP-[beta-D-GlcNAc-(1->4)]-MurNAc-L-Ala-gamma-D-iGln-(6-N-beta-D-Asn)-L-Lys-D-Ala-D-Ala (MNXM12374; metacycM:CPD-12295), C98H161N11O27P2, charge -2, SMILES CC(=O)N[C@H]1[C@H](O[C@H]2[C@H](O[C@H](C)C(=O)N[C@@H](C)C(=O)N[C@H](CCC(=O)N[C@@H](CCCCNC(=O)C[C@@H]([NH3+])C(N)=O)C(=O)N[C@H](C)C(=O)N[C@H](C)C(=O)[O-])C(N)=O)[C@@H](NC(C)=O)[C@@H](OP(=O)([O-])OP(=O)([O-])OC/C=C(/C)CC/C=C(/C)CC/C=C(/C)CC/C=C(/C)CC/C=C(/C)CC/C=C(/C)CC/C=C(/C)CC/C=C(/C)CC/C=C(\C)CC/C=C(\C)CCC=C(C)C)O[C@@H]2CO)O[C@H](CO)[C@@H](O)[C@@H]1O
- H(+) (MNXM1; mnx:PROTON), H, charge 1, SMILES [H+]
- AMP (MNXM728294; chebi:456215), C10H12N5O7P, charge -2, SMILES NC1=NC=NC2=C1N=CN2[C@@H]1O[C@H](COP(=O)([O-])[O-])[C@@H](O)[C@H]1O
- N-acetylmuramoyl-L-alanyl-D-isoglutaminyl-N-(beta-D-asparatyl)-L-lysyl-D-alanyl-D-alanine-diphosphoundecaprenyl-N-acetylglucosamine (MNXM1366307; seedM:cpd23337), C98H159N10O28P2, charge -3, SMILES CC(=O)N[C@H]1[C@H](O[C@@H]2[C@H](O[C@H](C)C(=O)N[C@@H](C)C(=O)N[C@H](CCC(=O)N[C@@H](CCCCNC(=O)C[C@@H]([NH3+])C(=O)[O-])C(=O)N[C@H](C)C(=O)N[C@H](C)C(=O)[O-])C(N)=O)[C@@H](NC(C)=O)[C@@H](OP(=O)([O-])OP(=O)([O-])OC/C=C(/C)CC/C=C(/C)CC/C=C(/C)CC/C=C(/C)CC/C=C(/C)CC/C=C(/C)CC/C=C(/C)CC/C=C(/C)CC/C=C(\C)CC/C=C(\C)CCC=C(C)C)O[C@@H]2CO)O[C@H](CO)[C@@H](O)[C@@H]1O
- ATP (MNXM3; chebi:30616), C10H12N5O13P3, charge -4, SMILES NC1=NC=NC2=C1N=CN2[C@@H]1O[C@H](COP(=O)([O-])OP(=O)([O-])OP(=O)([O-])[O-])[C@@H](O)[C@H]1O
- NH4(+) (MNXM729302; chebi:28938), H4N, charge 1, SMILES [H][N+]([H])([H])[H]
EC numbers: 6.3.1.-

The same reaction in each source database:
- ModelSEED rxn21649 (RXN-11338.c): ATP + NH3 + N-acetylmuramoyl-L-alanyl-D-isoglutaminyl-N-(beta-D-asparatyl)-L-lysyl-D-alanyl-D-alanine-diphosphoundecaprenyl-N-acetylglucosamine = PPi + AMP + 2 H+ + N-acetylmuramoyl-L-alanyl-D-isoglutaminyl-N-(beta-D-asparaginyl)-L-lysyl-D-alanyl-D-alanine-diphosphoundecaprenyl-N-acetylglucosamine
